EC 3.5.4.12: dCMP deaminase (BRENDA) (part 3 of 3)
Reaction: dCMP + H2O = dUMP + NH3

Cha, M.C.; Meckling-Gill, K.A. Modifications of deoxycytidine kinase and deaminase activities by docosahexaenoic acid in normal and transformed rat fibroblasts (2002), Biochem. Pharmacol., 63, 717-723.
Organisms: Rattus norvegicus
Natural substrates and products: deoxycytidine + H2O -> deoxyuridine + NH3 (the enzyme is a key enzyme in the inactivation of deoxycytidine and several chemotherapeutically important nucleoside analogues)
Substrates and products: deoxycytidine + H2O -> deoxyuridine + NH3
Activators (+): (4Z,7Z,10Z,13Z,16Z,19Z)-henicosa-4,7,10,13,16,19-hexaenoic acid (increases the enzyme activity in vivo in normal Rat-2 fibroblasts, but decreases it in transformed NM-16 fibroblasts)
Inhibitors (-): (4Z,7Z,10Z,13Z,16Z,19Z)-henicosa-4,7,10,13,16,19-hexaenoic acid (decreases the enzyme activity in vivo in transformed NM-16 fibroblasts, but increases it in normal Rat-2 fibroblasts)
KM: 0.347 mM for deoxycytidine (pH 8.1, 37°C, Rat-2 fibroblasts in presence of 0.02 mM docosahexanoic acid); 0.349 mM for deoxycytidine (pH 8.1, 37°C, Rat-2 fibroblasts); 0.462 mM for deoxycytidine (pH 8.1, 37°C, NM-16 fibroblasts); 0.467 mM for deoxycytidine (pH 8.1, 37°C, NM-16 fibroblasts in presence of 0.02 mM docosahexanoic acid)
Source tissue: fibroblast (the enzyme activity is higher in normal Rat-2 fibroblast compared to transformed NM-16 cells); NW-16 cell (transformed fibroblast cell line); Rat-2 cell (fibroblast cell line)
pH optimum: 8.1 (assay at)
Temperature optimum: 37 °C (assay at)
Names used: dCDA; deoxycytidine deaminase

Almog, R.; Maley, F.; Maley, G.F.; Maccoll, R.; Van Roey, P. Three-dimensional structure of the R115E mutant of T4-bacteriophage 2-deoxycytidylate deaminase (2004), Biochemistry, 43, 13715-13723.
Organisms: Tequatrovirus T4
Reaction and mechanism: dCMP + H2O = dUMP + NH3 (zinc ion-based reaction mechanism, substrate binding structure)
Natural substrates and products: dCMP + H2O -> dUMP + NH3 (the enzyme is the major supplier of substrate for the thymidylate synthase important in DNA synthesis)
Substrates and products: dCMP + H2O -> dUMP + NH3
Metals and ions: Zn2+ (the enzyme shows a zinc ion-based reaction mechanism, binding structure and coordinating residues, two zinc ions per subunit, the first is coordinated by His104, Cys132, and Cys135, the second by Cys19, Cys49, His94, and Glu102, overview)
Activators (+): deoxycytidine 5'-triphosphate (allosteric feedback regulation of the enzyme by products of the metabolic pathway, allosteric regulation involved residues 112 and 115)
Inhibitors (-): deoxythymidine 5'-triphosphate (allosteric feedback regulation of the enzyme by products of the metabolic pathway, allosteric regulation involved residues 112 and 115); pyrimidin-2-one deoxyribotide (active site binding structure, overview)
Variants: R115E (site-directed mutagenesis, quarternary structure analysis)
Subunits: dimer (the mutant R115E is dimeric in solution, while hexameric in crystals, quarternary structure analysis)
Crystal structure: purified mutant R115E free or in complex with active site binding inhibitor pyrimidin-2-one deoxyribotide, the mutant R115E is dimeric in solution, while hexameric in crystals, hanging drop vapour diffusion method, 0.28 mM mutant R115E protein in 20 mM phosphate, pH 7.2, 0.38 mM inhibitor, and 30 mM DTT, is mixed with an equal volume of reservoir solution containing 1.3 M ammonium sulfate, 0.1 M sodium citrate, pH 6.0, and 10 mM DTT, 22°C, 3 weeks, X-ray diffraction structure determination and analysis at 2.2 A resolution
Cloning: expression of mutant R115E in Escherichia coli
Purification: recombinant mutant R115E from Escherichia coli
Application: medicine (the enzyme is a major target for cancer chemotherapy)
Names used: 2-deoxycytidylate deaminase; DCD

Jost, J.P.; Thiry, S.; Siegmann, M. 5-Methyldeoxycytidine monophosphate deaminase and 5-methylcytidyl-DNA deaminase activities are present in human mature sperm cells (2002), FEBS Lett., 519, 128-134.
Organisms: Homo sapiens
Natural substrates and products: 5-methyl-dCMP + H2O -> dTMP + NH3 (deamination pathway, overview); dCMP + H2O -> dUMP + NH3; the enzyme also performs 5-methylcytidyl-DNA deaminase activity but to a lesser extent, deamination pathway, overview
Substrates and products: 5-methyl-dCMP + H2O -> dTMP + NH3; the enzyme also performs 5-methylcytidyl-DNA deaminase activity but to a lesser extent, substrate specificity, overview
Metals and ions: no metals required
Activators (+): no activation by deoxynucleotide triphosphates
Inhibitors (-): no inhibition by deoxynucleotide triphosphates
KM: kinetics
Source tissue: sperm cell
pH optimum: 7.5 (assay at)
Temperature optimum: 37 °C (assay at)
Purification: native enzyme from sperm cells by ion exchange chromatography and preparative SDS-PAGE
Names used: 5-mdCMP deaminase; 5-methyldeoxycytidine monophosphate deaminase

Gribaudo, G.; Riera, L.; Caposio, P.; Maley, F.; Landolfo, S. Human cytomegalovirus requires cellular deoxycytidylate deaminase for replication in quiescent cells (2003), J. Gen. Virol., 84, 1437-1441.
Organisms: Homo sapiens
Natural substrates and products: dCMP + H2O -> dUMP + NH3 (the enzyme plays a key role in the thymidylate synthase, pathway overview); the human cytomegalovirus requires the cellular host dCMP deaminase for replication in quiescent cells, overview
Substrates and products: dCMP + H2O -> dUMP + NH3
Activators (+): infection with the human cytomegalovirus upregulates the enzyme involved in thymidylate synthesis especially the dCMP deaminase, but not the dUTPase, overview
Source tissue: HELF cell (quiescent cells infected with human cytomegalovirus, HCMV)
Names used: dCMP deaminase; deoxycytidylate deaminase

Liou, J.Y.; Krishnan, P.; Hsieh, C.C.; Dutschman, G.E.; Cheng, Y.C. Assessment of the effect of phosphorylated metabolites of anti-human immunodeficiency virus and anti-hepatitis B virus pyrimidine analogs on the behavior of human deoxycytidylate deaminase (2003), Mol. Pharmacol., 63, 105-110.
Organisms: Homo sapiens
Natural substrates and products: dCMP + H2O -> dUMP + NH3 (the enzyme is important in the de novo synthesis of thymidine nucleotides, and may also be involved in the metabolism of anticancer agents)
Substrates and products: beta-D-2',2'-difluorodeoxycytidine + H2O -> beta-D-2',2'-difluorodeoxyuridine + NH3; dCMP + H2O -> dUMP + NH3; substrate specificity with deoxycytidine analogue monophosphates, overview
Metals and ions: Mg2+
Inhibitors (-): 2',3'-dihydro-2',3'-dideoxy-thymidine monophosphate; 3'-azido-2',3'-dideoxy-thymidine monophosphate; 5-fluoro-dUMP; beta-D-2',2'-difluorodeoxycytidine (competitive); beta-L-2',3'-dideoxy-3'-thiacytidine monophosphate (slight inhibition); beta-L-2',3'-dideoxy-5'-fluoro-3'-thiacytidine monophosphate; D-beta-2'-fluoro-5-methyl-arabinofuranosyluracil monophosphate (no inhibition by L-beta-2'-fluoro-5-methyl-arabinofuranosyluracil monophosphate); dUMP (product inhibition); inhibitory potency of pyrimidine phosphate analogues, overview; TMP
Ki: 0.0046 mM for TMP (pH 7.5); 0.0103 mM for D-beta-2'-fluoro-5-methyl-arabinofuranosyluracil monophosphate (pH 7.5); 0.0142 mM for 5-fluoro-dUMP (pH 7.5); 0.0257 mM for dUMP (pH 7.5); 0.0367 mM for 3'-azido-2',3'-dideoxy-thymidine monophosphate (pH 7.5); 0.0394 mM for 2',3'-dihydro-2',3'-dideoxy-thymidine monophosphate (pH 7.5)
KM: 0.022 mM for dCMP (pH 7.5)
Source tissue: Hep-G2 cell
pH optimum: 7.5 (assay at)
Purification: native enzyme 60fold from Hep-G2 cells by adsorption chromatography
Names used: dCMP deaminase; deoxycytidylate deaminase

Liskay, R.M.; Wheeler, L.J.; Mathews, C.K.; Erdeniz, N. Involvement of deoxycytidylate deaminase in the response to Sn1-type methylation DNA damage in budding yeast (2007), Curr. Biol., 17, R755-R757.
Organisms: Saccharomyces cerevisiae
Natural substrates and products: dCMP + H2O -> dUMP + NH3
Variants: construction of a dcd1DELTA enzyme-deficient strain, the deletion strain and the dcd1-S178F mutant strain are crossed with a rad52DELTA mgt1DELTA strain and haploid, double and triple mutant strains are generated, rad52DELTA mgt1DELTA dcd1-S178F and rad52DELTA mgt1DELTA dcd1DELTA strains show an increased level of MNNG resistance, while the only dcd1-deficient strain does not, overview, DCD1 deficiency in yeast results in elevation of dCTP pools and a slight decrease in dTTP pools and reduced the frequency of spontaneous and MNNGinduced G/C to A/T mutations, phenotypes, overview; S178F (site-directed mutagenesis, the mutation is responsible for MNNG resistance in the drm1-1 strain,)
Names used: DCD1; deoxycytidylate deaminase

Hou, H.F.; Liang, Y.H.; Li, L.F.; Su, X.D.; Dong, Y.H. Crystal structures of Streptococcus mutans 2-deoxycytidylate deaminase and its complex with substrate analog and allosteric regulator dCTP x Mg2+ (2008), J. Mol. Biol., 377, 220-231.
Organisms: Streptococcus mutans
Natural substrates and products: dCMP + H2O -> dUMP + NH3 (the regulation signal is transmitted by Arg4 from the allosteric site to the active site via modifications in the interactions at the interface where the substrate binding pocket is involved and the relocations of Arg26, His65, Tyr120, and Arg121 to envelope the active site in order to stabilize substrate binding in the complex, allosteric mechanism for enzyme regulation, regulator binding structure, overview)
Substrates and products: dCMP + H2O -> dUMP + NH3 (a conserved motif, G43YNG46, is involved in the binding of dCTP, N-terminal Arg4, a key residue located between two monomers, binds strongly to the gamma phosphate group of dCTP, active site structure and substrate binding, overview)
Metals and ions: Ca2+ (can partially substitute for Mg2+, 50% of the activity with Mg2+); Mg2+ (required for activity, in complex with activator dCTP, can be substituted by Ca2+ or Mn2+, but not by Zn2+, Co2+, Ni2+, and Cu2+); Mn2+ (can partially substitute for Mg2+, 26% of the activity with Mg2+); Co2+, Ni2+, and Cu2+ cannot substitute for Mg2+; Zn2+ (two conserved motifs are involved in the binding of Zn2+, Zn2+ cannot substitute for Mg2+)
Activators (+): dCTP (an allosteric activator, in complex with Mg2+)
Inhibitors (-): dTTP (an allosteric inhibitor)
Subunits: hexamer (homohexamer, subunits adopt a three-layer alpha/beta/alpha sandwich fold); monomeric and quarternary structure analysis, overview
pH optimum: 8 (assay at)
Temperature optimum: 30 °C (assay at)
Crystal structure: dCMP deaminase in complex with dCTP and an intermediate analogue, X-ray diffraction structure determination and analysis at 1.66-3.0 A resolution, the crystal structure of the free-state enzyme is determined by the zinc multiwavelength anomalous dispersion, MAD, method
Cloning: overexpression of His-tagged enzyme in Escherichia coli strain BL21(DE3)
Purification: recombinant His-tagged enzyme from Escherichia coli strain BL21(DE3) by nickel affinity chromatography and gel filtration
Names used: 2-deoxycytidylate deaminase; deoxycytidine-5'-monophosphate deaminase

Zhang, Y.; Maley, F.; Maley, G.F.; Duncan, G.; Dunigan, D.D.; Van Etten, J.L. Chloroviruses encode a bifunctional dCMP-dCTP deaminase that produces two key intermediates in dTTP formation (2007), J. Virol., 81, 7662-7671.
Organisms: Paramecium bursaria Chlorella virus 1
Protein: A596R (O41078) (i.e. PBCV-1 , a chlorovirus from host Chlorella sp. strain NC64A)
Natural substrates and products: dCMP + H2O -> dUMP + NH3 (product: dUMP is a key intermediate in the synthesis of dTTP and subsequently of DNA synthesis); dCTP + H2O -> dUTP + NH3
Substrates and products: dCMP + H2O -> dUMP + NH3; the bifunctional dCMP-dCTP deaminase shows dCMP deaminase and dCTP deaminase activities, dCTP serves as a positive heterotropic effector for the dCMP deaminase activity and a positive homotropic effector for the dCTP deaminase activity, and the enzymatic efficiency of the dCMP deaminase activity is about four times higher than that of the dCTP deaminase activity, the same active site is involved in both dCMP and dCTP deaminations
Metals and ions: Ca2+ (can partially substitute for Mg2+); Mg2+ (the enzyme depends on divalent cations, Mg2+ is preferred, but can partially be substituted by Ca2+, Ni2+, or Mn2+); Mn2+ (can partially substitute for Mg2+); Ni2+ (can partially substitute for Mg2+); Zn2+ (the enzyme contains a zinc binding site, but shows less than 6% of maximal activity with Zn2+ as divalent cation)
Activators (+): dCTP (activates dCMP deamination about 7fold at 0.005-0.1 mM)
Inhibitors (-): dTTP (inhibits dCMP deamination, feedback inhibition); H4dUMP (inhibits both dCTP and dCMP deaminase activities); PDRP (inhibits both dCTP and dCMP deaminase activities)
KM: 0.64 mM for dCTP (pH 9.5, 42°C); 0.76 mM for dCMP (pH 9.5, 42°C, in presence of 0.1 mM dCTP)
kcat: 5.7 s-1 for dCTP (pH 9.5, 42°C); 24.9 s-1 for dCMP (pH 9.5, 42°C, in presence of 0.1 mM dCTP)
Subunits: hexamer (6 * 17000, SDS-PAGE)
Molecular weight: 17000 Da (6 * 17000, SDS-PAGE)
pH optimum: 7 (dCTP deaminase activity); 9.5 (dCMP deaminase activity)
pH range: 6-11 (activity range)
Temperature optimum: 42 °C
Temperature range: 25-55 °C
Storage: the purified recombinant His-tagged enzyme in stable without precipitation for more than 1 year in 50% glycerol
Cloning: ORF A596R, DNA and amino acid sequence determination and analysis, expression of the His6-tagged enzyme in Escherichia coli strain DH5MCR, phylogenetic analysis
Purification: recombinant His6-tagged enzyme from Escherichia coli by nickel affinity chromatography, the protein quickly precipitates at concentration higher than 2 mg/ml
Names used: dCMP-dCTP deaminase

Li, L.S.; Morales, J.C.; Veigl, M.; Sedwick, D.; Greer, S.; Meyers, M.; Wagner, M.; Fishel, R.; Boothman, D.A. DNA mismatch repair (MMR)-dependent 5-fluorouracil cytotoxicity and the potential for new therapeutic targets (2009), Br. J. Pharmacol., 158, 679-692.
Organisms: Homo sapiens
Natural substrates and products: dCMP + H2O -> dUMP + NH3
Inhibitors (-): deoxytetrahydrouridine
Names used: dCMPD; deoxycytidylate deaminase

Jansen, R.S.; Rosing, H.; Schellens, J.H.; Beijnen, J.H. Deoxyuridine analog nucleotides in deoxycytidine analog treatment: secondary active metabolites? (2011), Fundam. Clin. Pharmacol., 25, 172-185.
Organisms: Homo sapiens
Natural substrates and products: dCMP + H2O -> dUMP + NH3
Substrates and products: (+)-FTCMP + H2O -> ?; 2',3'-dideoxy-5-fluoro-3'-thiacytidine + H2O -> ? (good substrate); 5-aza-dCMP + H2O -> 5-aza-dUMP + NH3; ara-CMP + H2O -> ara-UMP + NH3 (fair substrate); cytidine monophosphate is not a good substrate for dCMPD. Monophosphates of deoxycytidine analogs nucleosides in the L-conformation (e.g. apricitabine, lamivudine, and emtricitabine) and dideoxycytidine do not act as substrates of dCMPD; PSI-6130-MP + H2O -> ? (weak substrate)
Activators (+): dCMP (allosterically increases dCMPD activity)
Inhibitors (-): dGMP (potent competitive inhibitor); dTTP (inhibits dCMPD by allosteric interaction); dUMP (potent competitive inhibitor); GMP (potent competitive inhibitor); monophosphates of deoxycytidine analogs nucleosides in the L-conformation (e.g. apricitabine, lamivudine, and emtricitabine) and dideoxycytidine do not act as inhibitors of dCMPD; tetrahydrodeoxyuridine; TTP (inhibits dCMPD by allosteric interaction); zebularine
Function: metabolism (dCMPD is pivotal in deoxyuridine analogs nucleotide formation)
Names used: dCMPD; deoxycytidine monophosphate deaminase

Marx, A.; Alian, A. The first crystal structure of a dTTP-bound deoxycytidylate deaminase validates and details the allosteric-inhibitor binding site (2015), J. Biol. Chem., 290, 682-690.
Organisms: Cyanophage S-TIM5
Protein: H6WFU3
Natural substrates and products: dCMP + H2O -> dUMP + NH3
Substrates and products: no deamination activity with dCTP or CMP
Metals and ions: Mg2+ (required)
Inhibitors (-): dTTP
Variants: N43G (the mutation results in a dramatic loss of activity with less than 20% activity compared to the wild type); T61A (the mutant shows about 65% activity compared to the wild type enzyme); T61D (the mutant shows about 7% activity compared to the wild type enzyme); T61S (the mutant shows about 145% activity compared to the wild type enzyme); T61V (the mutant shows about 50% activity compared to the wild type enzyme); W42A (inactive); W42F (the mutant shows about 118% activity compared to the wild type enzyme); W42Y (the mutant shows about wild type activity); Y116E (inactive); Y116F (the mutant shows about 140% activity compared to the wild type enzyme)
pH optimum: 8
pH range: 6-8 (more than 80% activity between pH 6.0 and 8.0)
Crystal structure: bound to dTTP, hanging drop vapor diffusion method, using 0.2 M potassium formate, 20% (w/v) PEG 3350
Cloning: expressed in Escherichia coli BL21(DE3) cells
Purification: HisPur cobalt resin column chromatography and Superdex 200 gel filtration
Names used: DCD; deoxycytidylate deaminase

Xu, J.; Deng, Y.; Li, Q.; Zhu, X.; He, Z. STRIPE2 encodes a putative dCMP deaminase that plays an important role in chloroplast development in rice (2014), J. Genet. Genomics, 41, 539-548.
Organisms: Oryza sativa
Protein: cultivar Zhonghua11
Natural substrates and products: dCMP + H2O -> dUMP + NH3
Localisation: mitochondrion
Source tissue: leaf
Cloning: expressed in onion epidermal cells and rice protoplasts
Names used: DCD; ST2 protein; STRIPE2

Li, Y.; Guo, Z.; Jin, L.; Wang, D.; Gao, Z.; Su, X.; Hou, H.; Dong, Y. Mechanism of the allosteric regulation of Streptococcus mutans 2-deoxycytidylate deaminase (2016), Acta Crystallogr. Sect. D, 72, 883-891 .
Organisms: Streptococcus mutans, Streptococcus mutans ATCC 700610
Protein: comEB (Q8DSE5) [Streptococcus mutans, Streptococcus mutans ATCC 700610]
Inhibitors (-): dTTP [Streptococcus mutans]
Crystal structure: sitting-drop vapour-diffusion method at 4°C. Crystal structure of the enzyme complexed with dTTP is presented at 2.35 A resolution [Streptococcus mutans]
Names used: 2-deoxycytidylate deaminase [Streptococcus mutans]

Scortecci, J.F.; Serrao, V.H.B.; Cheleski, J.; Torini, J.R.; Romanello, L.; DeMarco, R.; DMuniz Pereira, H. Spectroscopic and calorimetric assays reveal dependence on dCTP and two metals (Zn2++Mg2+) for enzymatic activity of Schistosoma mansoni deoxycytidylate (dCMP) deaminase (2017), Biochim. Biophys. Acta, 1865, 1326-1335 .
Organisms: Schistosoma mansoni
Natural substrates and products: dCMP + H2O -> dUMP + NH3
Metals and ions: Mn2+ (the enzyme shows dependence on Zn2+ and Mg2+ for correct folding and activity); Zn2+ (the enzyme shows dependence on Zn2+ and Mg2+ for correct folding and activity)
Subunits: hexamer
Names used: deoxycytidylate deaminase

Niu, M.; Wang, Y.; Wang, C.; Lyu, J.; Wang, Y.; Dong, H.; Long, W.; Wang, D.; Kong, W.; Wang, L.; Guo, X.; Sun, L.; Hu, T.; Zhai, H.; Wang, H.; Wan, J. ALR encoding dCMP deaminase is critical for DNA damage repair, cell cycle progression and plant development in rice (2017), J. Exp. Bot., 68, 5773-5786 .
Organisms: Oryza sativa
Protein: Os01g0765000 (Q5JN09) (subsp. japonica)
Natural substrates and products: dCMP + H2O -> dUMP + NH3 (the enzyme is crucial to the production of dTTP needed for DNA replication and damage repair. It mediates dNTP pool balance required for normal chloroplast development and vegetative growth in plants)
Substrates and products: dCMP + H2O -> dUMP + NH3
Function: malfunction (DELTA(DCD) protein in the alr mutant (albinic leaf and growth retardation) is a loss-of-function protein that lacks binding ability. Deoxycytidine monophosphate deaminase deficiency causes accumulation of DNA damage in the alr mutant, sometimes leading to cell apoptosis. Deoxycytidine monophosphate deaminase deficiency triggers cell cycle checkpoints and arrests cell progression at the G1/S-phase. Decreased cell proliferation and defective chloroplast development in the alr mutant is demonstrated. The expression of nuclear and plastid genome replication genes is down-regulated under decreased dTTP); metabolism (the enzyme is crucial to the production of dTTP needed for DNA replication and damage repair. It mediates dNTP pool balance required for normal chloroplast development and vegetative growth in plants)
Cloning: expression in Escherichia coli BL21 (DE3)
Names used: DCD; deoxycytidine monophosphate deaminase